Data on one enzyme class from the literature (BRENDA) (part 12 of 16)
Substrates and products in Lentinula edodes L-54: p-nitrophenyl-alpha-D-glucopyranoside + H2O -> p-nitrophenol + D-glucose [Kumar 2009]
Metals and ions in Lentinula edodes L-54: Ba2+ (stimulates activity) [Kumar 2009]; Ca2+ (stimulates activity) [Kumar 2009]; Co2+ (stimulates activity) [Kumar 2009]; Cu2+ (inhibitor and activator) [Kumar 2009]; Fe2+ (stimulates activity) [Kumar 2009]; Mg2+ (stimulates activity) [Kumar 2009]; Mn2+ (inhibitor and activator) [Kumar 2009]; Na+ (stimulates activity) [Kumar 2009]; Sn2+ (stimulates activity) [Kumar 2009]; Zn2+ (inhibitor and activator) [Kumar 2009]
Inhibitors (-) in Lentinula edodes L-54: 1,2,7-trihydroxyindolizidine [Kumar 2009]; 1,7-dihydroxyindolizidine [Kumar 2009]; 1-deoxynojirimycin [Kumar 2009]; 2-Amino-2-ethyl-1,3-propanediol [Kumar 2009]; 2-epilentiginosine [Kumar 2009]; 4-chloromercuribenzoate [Kumar 2009]; Ag+ [Kumar 2009]; Al3+ [Kumar 2009]; alpha-cyclodextrin [Kumar 2009]; amino alcohols [Kumar 2009]; beta-cyclodextrin [Kumar 2009]; Ca2+ [Kumar 2009]; castanospermine [Kumar 2009]; Cd2+ [Kumar 2009]; Cu2+ [Kumar 2009]; EDTA [Kumar 2009]; Fe3+ [Kumar 2009]; gamma-cyclodextrin [Kumar 2009]; Guanidine-HCl [Kumar 2009]; Hg2+ [Kumar 2009]; iodoacetate [Kumar 2009]; lentiginosine [Kumar 2009]; maltitol [Kumar 2009]; Mn2+ [Kumar 2009]; N-bromosuccinimide [Kumar 2009]; Ni2+ [Kumar 2009]; Pb2+ [Kumar 2009]; trestatin [Kumar 2009]; Tris [Kumar 2009]; Urea [Kumar 2009]; Zn2+ [Kumar 2009]
Expression in Lentinula edodes L-54: up-regulated (about several 100fold increase in expression by starch) [Kumar 2009]
Post-translational modification in Lentinula edodes L-54: glycoprotein [Kumar 2009]
Application in Lentinula edodes L-54: food industry (ethanol production, production of sugars) [Kumar 2009]
Natural substrates and products in Tricholoma matsutake: starch + H2O -> ? (soluble starch) [Onuma 2018]
Substrates and products in Tricholoma matsutake: amylopectin + H2O -> ? [Onuma 2018]; amylose A + H2O -> ? [Onuma 2018]; amylose B + H2O -> ? [Onuma 2018]; glycogen + H2O -> ? [Onuma 2018]; isomaltose + H2O -> ? (low activity) [Onuma 2018]; maltopentaose + H2O -> ? [Onuma 2018]; maltose + H2O -> ? (low activity) [Onuma 2018]; maltotetraose + H2O -> ? [Onuma 2018]; maltotriose + H2O -> ? [Onuma 2018]; the enzyme degrades alpha-1,4- and alpha-1,6-glycosidic linkages in various polysaccharides and also malto-oligosaccharides, substrate specificity, overview. No activity with beta-cyclodextrin, alpha-cyclodextrin, trehalose, kojibiose, and nigerose [Onuma 2018]; pullulan + H2O -> ? [Onuma 2018]; starch + H2O -> ? (soluble starch, and low activity with raw corn starch) [Onuma 2018]
Metals and ions in Tricholoma matsutake: Ca2+ (29% activation at 5 mM) [Onuma 2018]; DTT (25% activation at 5 mM) [Onuma 2018]; Mn2+ (slight activation at 5 mM) [Onuma 2018]; Ba2+, K+, Al3+, Mg2+, Fe3+, Na+, Ni+, Li+, Co2+, and EDTA have poor effects on activity [Onuma 2018]
Inhibitors (-) in Tricholoma matsutake: Ag+ (complete inhibition) [Onuma 2018]; Cu2+ (14% inhibition at 5 mM) [Onuma 2018]; Fe2+ (48% inhibition at 5 mM) [Onuma 2018]; Hg2+ (52% inhibition at 5 mM) [Onuma 2018]; Pb2+ (30% inhibition at 5 mM) [Onuma 2018]; Zn2+ (27% inhibition at 5 mM) [Onuma 2018]
Specific activity in Tricholoma matsutake: 13.2 µmol/min/mg (purified enzyme, pH 5.0, 60°C, with soluble starch as substrate) [Onuma 2018]
Function in Tricholoma matsutake: evolution (the enzyme belongs to the glycosyl hydrolase family 15, GH15) [Onuma 2018]
Localisation in Tricholoma matsutake: extracellular [Onuma 2018]
Source tissue in Tricholoma matsutake: mycelium (high glucoamylase activity is induced upon culture of the fungus in a medium containing amylose compared with other saccharides such as glucose, rice starch, wheat starch, corn starch, and potato starch) [Onuma 2018]
Post-translational modification in Tricholoma matsutake: glycoprotein [Onuma 2018]
Subunits in Tricholoma matsutake: monomer (1 * 61500, SDS-PAGE) [Onuma 2018]
Molecular weight in Tricholoma matsutake: 63900 Da (gel filtration) [Onuma 2018]
pH optimum in Tricholoma matsutake: 5 (recombinant enzyme) [Onuma 2018]
pH range in Tricholoma matsutake: 2-6.5 (activity range, profile overview) [Onuma 2018]
Temperature optimum in Tricholoma matsutake: 60 °C (recombinant enzyme) [Onuma 2018]
Temperature range in Tricholoma matsutake: 25-75 °C (activity range, profile overview) [Onuma 2018]
pH stability in Tricholoma matsutake: 2 (purified enzyme, complete loss activity) [Onuma 2018]; 3 (purified enzyme, loss of 80% activity) [Onuma 2018]; 4-6 (purified enzyme, stable at) [Onuma 2018]; 7 (purified enzyme, loss of 60% activity) [Onuma 2018]; 8 (purified enzyme, complete loss activity) [Onuma 2018]
Thermal stability in Tricholoma matsutake: 4-50 °C (purified enzyme, stable at) [Onuma 2018]; 70 °C (purified enzyme, inactivation) [Onuma 2018]
Cloning in Tricholoma matsutake: gene TmGlu1, DNA and amino acid sequeence determination and analysis, recombinant secretory expression of the enzyme in Pichia pastoris strain X-33 [Onuma 2018]
Purification in Tricholoma matsutake: native extracellular enzyme 33.2fold by ammonium sulfate fractionation, anion exchange chromatography, hydrophobic interaction chromatography, ultrafiltration, and gel filtration [Onuma 2018]
Substrates and products in Aspergillus nidulans: p-nitrophenyl-alpha-D-glucopyranoside + H2O -> p-nitrophenol + D-glucose [Kumar 2009]
Metals and ions in Aspergillus nidulans: Ba2+ (stimulates activity) [Kumar 2009]; Ca2+ (stimulates activity) [Kumar 2009]; Co2+ (stimulates activity) [Kumar 2009]; Cu2+ (inhibitor and activator) [Kumar 2009]; Fe2+ (stimulates activity) [Kumar 2009]; Mg2+ (stimulates activity) [Kumar 2009]; Mn2+ (inhibitor and activator) [Kumar 2009]; Na+ (stimulates activity) [Kumar 2009]; Sn2+ (stimulates activity) [Kumar 2009]; Zn2+ (inhibitor and activator) [Kumar 2009]
Inhibitors (-) in Aspergillus nidulans: 1,2,7-trihydroxyindolizidine [Kumar 2009]; 1,7-dihydroxyindolizidine [Kumar 2009]; 1-deoxynojirimycin [Kumar 2009]; 2-Amino-2-ethyl-1,3-propanediol [Kumar 2009]; 2-epilentiginosine [Kumar 2009]; 4-chloromercuribenzoate [Kumar 2009]; Ag+ [Kumar 2009]; Al3+ [Kumar 2009]; alpha-cyclodextrin [Kumar 2009]; amino alcohols [Kumar 2009]; beta-cyclodextrin [Kumar 2009]; Ca2+ [Kumar 2009]; castanospermine [Kumar 2009]; Cd2+ [Kumar 2009]; Cu2+ [Kumar 2009]; EDTA [Kumar 2009]; Fe3+ [Kumar 2009]; gamma-cyclodextrin [Kumar 2009]; Guanidine-HCl [Kumar 2009]; Hg2+ [Kumar 2009]; iodoacetate [Kumar 2009]; lentiginosine [Kumar 2009]; maltitol [Kumar 2009]; Mn2+ [Kumar 2009]; N-bromosuccinimide [Kumar 2009]; Ni2+ [Kumar 2009]; Pb2+ [Kumar 2009]; trestatin [Kumar 2009]; Tris [Kumar 2009]; Urea [Kumar 2009]; Zn2+ [Kumar 2009]
Expression in Aspergillus nidulans: up-regulated (induced expression by isomaltose) [Kumar 2009]
Application in Aspergillus nidulans: food industry (ethanol production, production of sugars) [Kumar 2009]
Substrates and products in Schwanniomyces castellii: p-nitrophenyl-alpha-D-glucopyranoside + H2O -> p-nitrophenol + D-glucose [Kumar 2009]
Metals and ions in Schwanniomyces castellii: Ba2+ (stimulates activity) [Kumar 2009]; Ca2+ (stimulates activity) [Kumar 2009]; Co2+ (stimulates activity) [Kumar 2009]; Cu2+ (inhibitor and activator) [Kumar 2009]; Fe2+ (stimulates activity) [Kumar 2009]; Mg2+ (stimulates activity) [Kumar 2009]; Mn2+ (inhibitor and activator) [Kumar 2009]; Na+ (stimulates activity) [Kumar 2009]; Sn2+ (stimulates activity) [Kumar 2009]; Zn2+ (inhibitor and activator) [Kumar 2009]
Inhibitors (-) in Schwanniomyces castellii: 1,2,7-trihydroxyindolizidine [Kumar 2009]; 1,7-dihydroxyindolizidine [Kumar 2009]; 1-deoxynojirimycin [Kumar 2009]; 2-Amino-2-ethyl-1,3-propanediol [Kumar 2009]; 2-epilentiginosine [Kumar 2009]; 4-chloromercuribenzoate [Kumar 2009]; Ag+ [Kumar 2009]; Al3+ [Kumar 2009]; alpha-cyclodextrin [Kumar 2009]; amino alcohols [Kumar 2009]; beta-cyclodextrin [Kumar 2009]; Ca2+ [Kumar 2009]; castanospermine [Kumar 2009]; Cd2+ [Kumar 2009]; Cu2+ [Kumar 2009]; EDTA [Kumar 2009]; Fe3+ [Kumar 2009]; gamma-cyclodextrin [Kumar 2009]; Guanidine-HCl [Kumar 2009]; Hg2+ [Kumar 2009]; iodoacetate [Kumar 2009]; lentiginosine [Kumar 2009]; maltitol [Kumar 2009]; Mn2+ [Kumar 2009]; N-bromosuccinimide [Kumar 2009]; Ni2+ [Kumar 2009]; Pb2+ [Kumar 2009]; trestatin [Kumar 2009]; Tris [Kumar 2009]; Urea [Kumar 2009]; Zn2+ [Kumar 2009]
Expression in Schwanniomyces castellii: up-regulated (induced expression by starch and maltose) [Kumar 2009]
Application in Schwanniomyces castellii: food industry (ethanol production, production of sugars) [Kumar 2009]
Substrates and products in Thermoanaerobacter thermohydrosulfuricus: p-nitrophenyl-alpha-D-glucopyranoside + H2O -> p-nitrophenol + D-glucose [Kumar 2009]
Metals and ions in Thermoanaerobacter thermohydrosulfuricus: Ba2+ (stimulates activity) [Kumar 2009]; Ca2+ (stimulates activity) [Kumar 2009]; Co2+ (stimulates activity) [Kumar 2009]; Cu2+ (inhibitor and activator) [Kumar 2009]; Fe2+ (stimulates activity) [Kumar 2009]; Mg2+ (stimulates activity) [Kumar 2009]; Mn2+ (inhibitor and activator) [Kumar 2009]; Na+ (stimulates activity) [Kumar 2009]; Sn2+ (stimulates activity) [Kumar 2009]; Zn2+ (inhibitor and activator) [Kumar 2009]
Inhibitors (-) in Thermoanaerobacter thermohydrosulfuricus: 1,2,7-trihydroxyindolizidine [Kumar 2009]; 1,7-dihydroxyindolizidine [Kumar 2009]; 1-deoxynojirimycin [Kumar 2009]; 2-Amino-2-ethyl-1,3-propanediol [Kumar 2009]; 2-epilentiginosine [Kumar 2009]; 4-chloromercuribenzoate [Kumar 2009]; Ag+ [Kumar 2009]; Al3+ [Kumar 2009]; alpha-cyclodextrin [Kumar 2009]; amino alcohols [Kumar 2009]; beta-cyclodextrin [Kumar 2009]; Ca2+ [Kumar 2009]; castanospermine [Kumar 2009]; Cd2+ [Kumar 2009]; Cu2+ [Kumar 2009]; EDTA [Kumar 2009]; Fe3+ [Kumar 2009]; gamma-cyclodextrin [Kumar 2009]; Guanidine-HCl [Kumar 2009]; Hg2+ [Kumar 2009]; iodoacetate [Kumar 2009]; lentiginosine [Kumar 2009]; maltitol [Kumar 2009]; Mn2+ [Kumar 2009]; N-bromosuccinimide [Kumar 2009]; Ni2+ [Kumar 2009]; Pb2+ [Kumar 2009]; trestatin [Kumar 2009]; Tris [Kumar 2009]; Urea [Kumar 2009]; Zn2+ [Kumar 2009]
Expression in Thermoanaerobacter thermohydrosulfuricus: expression only when organism is grown on maltose or other carbohydrates containing maltose units [Kumar 2009]
Application in Thermoanaerobacter thermohydrosulfuricus: food industry (ethanol production, production of sugars) [Kumar 2009]
Substrates and products in Mucor circinelloides: p-nitrophenyl-alpha-D-glucopyranoside + H2O -> p-nitrophenol + D-glucose [Kumar 2009]
Metals and ions in Mucor circinelloides: Ba2+ (stimulates activity) [Kumar 2009]; Ca2+ (stimulates activity) [Kumar 2009]; Co2+ (stimulates activity) [Kumar 2009]; Cu2+ (inhibitor and activator) [Kumar 2009]; Fe2+ (stimulates activity) [Kumar 2009]; Mg2+ (stimulates activity) [Kumar 2009]; Mn2+ (inhibitor and activator) [Kumar 2009]; Na+ (stimulates activity) [Kumar 2009]; Sn2+ (stimulates activity) [Kumar 2009]; Zn2+ (inhibitor and activator) [Kumar 2009]
Inhibitors (-) in Mucor circinelloides: 1,2,7-trihydroxyindolizidine [Kumar 2009]; 1,7-dihydroxyindolizidine [Kumar 2009]; 1-deoxynojirimycin [Kumar 2009]; 2-Amino-2-ethyl-1,3-propanediol [Kumar 2009]; 2-epilentiginosine [Kumar 2009]; 4-chloromercuribenzoate [Kumar 2009]; Ag+ [Kumar 2009]; alpha-cyclodextrin [Kumar 2009]; amino alcohols [Kumar 2009]; beta-cyclodextrin [Kumar 2009]; Ca2+ [Kumar 2009]; castanospermine [Kumar 2009]; Cd2+ [Kumar 2009]; Cu2+ [Kumar 2009]; EDTA [Kumar 2009]; Fe3+ [Kumar 2009]; gamma-cyclodextrin [Kumar 2009]; Guanidine-HCl [Kumar 2009]; Hg2+ [Kumar 2009]; iodoacetate [Kumar 2009]; lentiginosine [Kumar 2009]; maltitol [Kumar 2009]; Mn2+ [Kumar 2009]; N-bromosuccinimide [Kumar 2009]; Ni2+ [Kumar 2009]; Pb2+ [Kumar 2009]; trestatin [Kumar 2009]; Tris [Kumar 2009]; Urea [Kumar 2009]; Zn2+ [Kumar 2009]
Expression in Mucor circinelloides: up-regulated (about several 100fold increase in expression by starch) [Kumar 2009]
Application in Mucor circinelloides: food industry (ethanol production, production of sugars) [Kumar 2009]
Substrates and products in Caulobacter vibrioides: maltoheptaose + 6 H2O -> 7 beta-D-glucose [Sakaguchi 2014]; maltohexaose + 5 H2O -> 6 beta-D-glucose [Sakaguchi 2014]; maltopentaose + 4 H2O -> 5 beta-D-glucose [Sakaguchi 2014]; maltose + H2O -> 2 beta-D-glucose [Sakaguchi 2014]; maltotetraose + 3 H2O -> 4 beta-D-glucose [Sakaguchi 2014]; maltotriose + 2 H2O -> 3 beta-D-glucose [Sakaguchi 2014]; starch + H2O -> beta-D-glucose + ? [Sakaguchi 2014]
Inhibitors (-) in Caulobacter vibrioides: maltoheptaose [Sakaguchi 2014]; maltohexaose [Sakaguchi 2014]; maltopentaose [Sakaguchi 2014]; maltose [Sakaguchi 2014]; maltotetraose [Sakaguchi 2014]; maltotriose (pronounced inhibition above 2 mM) [Sakaguchi 2014]; enzyme activity is significantly inhibited when the substrate concentration exceeds approximately 10fold the Km value [Sakaguchi 2014]
Ki in Caulobacter vibrioides: 0.92 mM for maltopentaose (pH 5.0, 40°C) [Sakaguchi 2014]; 1.05 mM for maltohexaose (pH 5.0, 40°C) [Sakaguchi 2014]; 1.1 mM for maltotetraose (pH 5.0, 40°C) [Sakaguchi 2014]; 1.25 mM for maltoheptaose (pH 5.0, 40°C) [Sakaguchi 2014]; 4.49 mM for maltotriose (pH 5.0, 40°C) [Sakaguchi 2014]; 38.2 mM for maltose (pH 5.0, 40°C) [Sakaguchi 2014]
KM in Caulobacter vibrioides: 0.03 mM for maltopentaose (pH 5.0, 40°C) [Sakaguchi 2014]; 0.04 mM for maltoheptaose (pH 5.0, 40°C) [Sakaguchi 2014]; 0.05 mM for maltohexaose (pH 5.0, 40°C) [Sakaguchi 2014]; 0.14 mM for maltotetraose (pH 5.0, 40°C) [Sakaguchi 2014]; 0.16 mM for maltotriose (pH 5.0, 40°C) [Sakaguchi 2014]; 0.87 mM for maltose (pH 5.0, 40°C) [Sakaguchi 2014]
kcat in Caulobacter vibrioides: 38.2 s-1 for maltose (pH 5.0, 40°C) [Sakaguchi 2014]; 114 s-1 for maltoheptaose (pH 5.0, 40°C) [Sakaguchi 2014]; 122 s-1 for maltopentaose (pH 5.0, 40°C) [Sakaguchi 2014]; 125 s-1 for maltohexaose (pH 5.0, 40°C) [Sakaguchi 2014]; 150 s-1 for maltotriose (pH 5.0, 40°C) [Sakaguchi 2014]; 155 s-1 for maltotetraose (pH 5.0, 40°C) [Sakaguchi 2014]
kcat/KM in Caulobacter vibrioides: 43.9 mM-1 s-1 for maltose (pH 5.0, 40°C) [Sakaguchi 2014]; 938 mM-1 s-1 for maltotriose (pH 5.0, 40°C) [Sakaguchi 2014]; 1110 mM-1 s-1 for maltotetraose (pH 5.0, 40°C) [Sakaguchi 2014]; 2500 mM-1 s-1 for maltohexaose (pH 5.0, 40°C) [Sakaguchi 2014]; 2850 mM-1 s-1 for maltoheptaose (pH 5.0, 40°C) [Sakaguchi 2014]; 4070 mM-1 s-1 for maltopentaose (pH 5.0, 40°C) [Sakaguchi 2014]
Variants in Caulobacter vibrioides: CauloGA gene product that is expressed in Escherichia coli is prone to forming inclusion bodies. Most of the gene product is expressed in a soluble and active form when it was expressed as a fusion protein with Staphylococcus Protein A [Sakaguchi 2014]
pH optimum in Caulobacter vibrioides: 5 [Sakaguchi 2014]
Temperature optimum in Caulobacter vibrioides: 40 °C [Sakaguchi 2014]
Thermal stability in Caulobacter vibrioides: 42.9 °C (melting temperature) [Sakaguchi 2014]
Cloning in Caulobacter vibrioides: expression in Escherichia coli, as fusion protein with Staphylococcus protein A [Sakaguchi 2014]
Natural substrates and products in Gymnascella citrina: starch + H2O -> starch + beta-D-glucose [Niaz 2004b]; starch + H2O -> ? [Perveen 2006]
Inhibitors (-) in Gymnascella citrina: the purified enzyme is sensitive to proteolytic degradation by alpha-chymotrypsin [Niaz 2004b]
KM in Gymnascella citrina: 0.05 mM for starch (pH 3.5-5.5, 50°C) [Niaz 2004b]; kinetics and thermodynamics of polyacrylamide gel-immobilized purified enzyme [Perveen 2006]; 0.031 mM for starch (immobilized enzyme, pH 5.5, 90°C) [Perveen 2006]; 0.1 mM for starch (free enzyme, pH 5.5, 90°C) [Perveen 2006]; 0.12 mM for starch (immobilized enzyme, pH 5.5, 70°C) [Perveen 2006]; 0.18 mM for starch (free enzyme, pH 5.5, 70°C) [Perveen 2006]; 0.238 mM for starch (immobilized enzyme, pH 5.5, 50°C) [Perveen 2006]; 0.333 mM for starch (free enzyme, pH 5.5, 50°C) [Perveen 2006]
kcat in Gymnascella citrina: 8.3 s-1 for starch (pH 3.5-5.5, 50°C) [Niaz 2004b]; 3.5 s-1 for starch (immobilized enzyme, pH 5.5, 50°C) [Perveen 2006]; 4.12 s-1 for starch (free enzyme, pH 5.5, 50°C) [Perveen 2006]
Specific activity in Gymnascella citrina: 13.26 µmol/min/mg (crude enzyme extract) [Niaz 2004a]; 839.1 µmol/min/mg (purified enzyme) [Niaz 2004a]
Source tissue in Gymnascella citrina: solid-state culture on wheat bran [Niaz 2004a, Niaz 2004b]
Variants in Gymnascella citrina: enzyme immobilization on polyacrylamide gel highly decreases the entropy and enthalpy of thermal enzyme deactivation [Perveen 2006]
Subunits in Gymnascella citrina: monomer (1 * 88000, SDS-PAGE) [Niaz 2004a]
Molecular weight in Gymnascella citrina: 87000 Da (gel filtration) [Niaz 2004a]; 88000 Da (1 * 88000, SDS-PAGE) [Niaz 2004a]
pH optimum in Gymnascella citrina: 3.5-5.5 [Niaz 2004b]; 4.5 (free enzyme) [Perveen 2006]; 5.5 (immobilized enzyme) [Perveen 2006]
pH range in Gymnascella citrina: 3-11 (pH profile of free and immobilized enzyme, overview) [Perveen 2006]
Temperature optimum in Gymnascella citrina: 35 °C (at 0.39 mg/ml purified enzyme) [Niaz 2004b]; 55 °C (at 1 mg/ml purified enzyme) [Niaz 2004b]; 55 °C (free enzyme) [Perveen 2006]; 60 °C (immobilized enzyme) [Perveen 2006]
Temperature range in Gymnascella citrina: 50-90 °C (temperature profile of free and immobilized enzyme, overview) [Perveen 2006]
Thermal stability in Gymnascella citrina: 55 °C (half-life of purified enzyme is 7 min, irreversible inactivation) [Niaz 2004b]; 60 °C (immobilized enzyme, stable up to, melting temperature of the free enzyme) [Perveen 2006]; 70 °C (melting temperature of the immobilized enzyme) [Perveen 2006]
Stability in Gymnascella citrina: the purified enzyme is sensitive to proteolytic degradation by alpha-chymotrypsin, half-life 39 min [Niaz 2004b]
Purification in Gymnascella citrina: native enzyme 63fold to homogeneity by ammonium sulfate precipitation, anion exchange and hydrophobic interaction chromatography, and again anion exchange chromatography [Niaz 2004a, Niaz 2004b]; native enzyme 63.3fold by ammonium sulfate fractionation, anion exchange and hydrophobic interaction chromatography, followed by another step of anion exchange chromatography to homogeneity [Perveen 2006]
Application in Gymnascella citrina: industry (the enzyme can be useful in industrial processing and hydrolysis of starch) [Niaz 2004b]; biotechnology (enzyme immobilization on polyacrylamide gel results in an enzyme with increases thermostability for use in biocatalysis) [Perveen 2006]; synthesis (enzyme immobilization on polyacrylamide gel results in an enzyme with increases thermostability for use in biocatalysis) [Perveen 2006]
Natural substrates and products in Corallococcus coralloides: starch + H2O -> ? [Li 2017]
Substrates and products in Corallococcus coralloides: alpha-cyclodextrin + H2O -> ? [Li 2017]; amylopectin + H2O -> ? (from potato) [Li 2017]; amylose + H2O -> ? (from potato) [Li 2017]; dextran + H2O -> ? [Li 2017]; dextrin + H2O -> ? [Li 2017]; glycogen + H2O -> ? [Li 2017]; substrate specificity, overview [Li 2017]; pullulan + H2O -> ? [Li 2017]; starch + H2O -> ? (soluble starch and raw starch from sweet potato and corn) [Li 2017]
Metals and ions in Corallococcus coralloides: Ba2+ (18% activation at 1 mM, 25% inhibition at 5 mM) [Li 2017]; Ca2+ (8.5% activation at 1 mM, 5.5% at 5 mM) [Li 2017]; K+ (34% activation at 1 mM, 31% at 5 mM) [Li 2017]; Mg2+ (50% activation at 1 mM, 8% at 5 mM) [Li 2017]
Inhibitors (-) in Corallococcus coralloides: Ba2+ (18% activation at 1 mM, 25% inhibition at 5 mM) [Li 2017]; Co2+ (complete inhibition at 1-5 mM) [Li 2017]; Cr3+ (62% inhibition at 1 mM, complete inhibition at 5 mM) [Li 2017]; Cu2+ (22% inhibition at 1 mM, complete inhibition at 5 mM) [Li 2017]; EDTA (22% inhibition at 10 mM) [Li 2017]; Fe2+ (27% inhibition at 1 mM, complete inhibition at 5 mM) [Li 2017]; Fe3+ (62% inhibition at 1 mM, complete inhibition at 5 mM) [Li 2017]; Mn2+ (34.5% inhibition at 1-5 mM) [Li 2017]; Ni2+ (44% inhibition at 1 mM, 70% at 5 mM) [Li 2017]; SDS (30% inhibition at 5 mg/ml) [Li 2017]; Triton X-100 (20% inhibition at 20 mg/ml) [Li 2017]; Zn2+ (28% inhibition at 1 mM, 43% at 5 mM) [Li 2017]
KM in Corallococcus coralloides: Michaelis-Menten kinetics [Li 2017]
Specific activity in Corallococcus coralloides: 180 µmol/min/mg (purified recombinant enzyme, pH 7.0, 50°C) [Li 2017]
Subunits in Corallococcus coralloides: x * 72920, about, sequence calculation [Li 2017]
pH optimum in Corallococcus coralloides: 7 [Li 2017]
pH range in Corallococcus coralloides: 3-10 (recombinant enzyme, activity range, profile overview) [Li 2017]
Temperature optimum in Corallococcus coralloides: 50 °C [Li 2017]
Temperature range in Corallococcus coralloides: 30-80 °C (recombinant enzyme, activity range, profile overview) [Li 2017]
pI in Corallococcus coralloides: 6.31 (sequence calculation) [Li 2017]
Thermal stability in Corallococcus coralloides: 30-80 °C (recombinant enzyme GlucaM retains full activity after 1 h of incubation at below 60°C and retains about 60% of the original activity after 1 h at 70°C, but it loses 60% of the original activity after 1 h of incubation at 80°C) [Li 2017]
Organic solvents in Corallococcus coralloides: low concentrations (10%) of methanol, ethanol, acetonitrile, and DMSO do not affect the enzyme's activity [Li 2017]
Cloning in Corallococcus coralloides: DNA and amino acid sequence determination and analysis, sequence comparisons and phylogenetic tree, recombinant expression of C-terminally His-tagged enzyme in Escherichia coli strain BL21(DE3), subcloning in Escherichia coli strain DH5alpha [Li 2017]
Purification in Corallococcus coralloides: recombinant His-tagged enzyme 50.2fold from Escherichia coli strain BL21(DE3) by nickel affinity chromatography [Li 2017]
Natural substrates and products in Paenibacillus amylolyticus: glucoamylase hydrolyzes alpha-1,4- and alpha-1,6-glycosidic linkages from the non-reducing ends of starch molecule, and specifically forms D-glucose units [Lincoln 2019]
Substrates and products in Paenibacillus amylolyticus: amylopectin + H2O -> D-glucose + ? [Lincoln 2019]; amylose + H2O -> D-glucose + ? [Lincoln 2019]; maltose + H2O -> 2 D-glucose [Lincoln 2019]; starch + H2O -> D-glucose + ? (the enzyme preferentially hydrolyzes all the starch substrates, soluble and raw. High substrate specificity is demonstrated towards soluble starch) [Lincoln 2019]
Metals and ions in Paenibacillus amylolyticus: Mn2+ (activates) [Lincoln 2019]; no dependence on Ca2+ ions [Lincoln 2019]; Zn2+ (activates) [Lincoln 2019]
Activators (+) in Paenibacillus amylolyticus: 2-mercaptoethanol (12% activation at 1 mM, 20% at 10 mM) [Lincoln 2019]; DTT (12% activation at 10 mM) [Lincoln 2019]
Inhibitors (-) in Paenibacillus amylolyticus: Ag+ [Lincoln 2019]; Ca2+ [Lincoln 2019]; Cu2+ [Lincoln 2019]; Fe2+ [Lincoln 2019]; Fe3+ [Lincoln 2019]; Hg2+ [Lincoln 2019]; K+ [Lincoln 2019]; no inhibition by neuraminidase inhibitor and EDTA at 1-10 mM [Lincoln 2019]; N-bromosuccimide (40% inhibition at 10 mM, 54% at 1 mM) [Lincoln 2019]; N-ethylmaleimide [Lincoln 2019]; Na+ [Lincoln 2019]; PMSF (53% inhibition at 10 mM) [Lincoln 2019]; SDS (60% inhibition at 1 mM, 80% at 10 mM) [Lincoln 2019]; tosylphenylalanylchloromethyl ketone (10% inhibition at 1 mM, 20% at 10 mM) [Lincoln 2019]
KM in Paenibacillus amylolyticus: kinetic values Km and Vmax with soluble starch are 2.84 mg/ml and 239.2 U/ml, respectively, Lineweaver-Burk kinetics [Lincoln 2019]
Specific activity in Paenibacillus amylolyticus: 2300.5 µmol/min/mg (purified extracellular enzyme, pH 7.0, 40°C) [Lincoln 2019]
Localisation in Paenibacillus amylolyticus: extracellular [Lincoln 2019]
Source tissue in Paenibacillus amylolyticus: cell culture (submerged fermentation conditions) [Lincoln 2019]
Subunits in Paenibacillus amylolyticus: monomer (1 * 66000, native extracellular enzyme, SDS-PAGE) [Lincoln 2019]
Molecular weight in Paenibacillus amylolyticus: 66000 Da (native extracellular enzyme, gel filtration) [Lincoln 2019]
pH optimum in Paenibacillus amylolyticus: 7 [Lincoln 2019]
pH range in Paenibacillus amylolyticus: 2-13 (over 20% of maximal activity within this range, profile overview) [Lincoln 2019]; 3.5-10 (over 50% of maximal activity within this range, profile overview) [Lincoln 2019]
Temperature optimum in Paenibacillus amylolyticus: 40 °C [Lincoln 2019]
Temperature range in Paenibacillus amylolyticus: 80 °C (30% of maximal activity at 0°C, 80% at 60°C, 70% at 20°C and 80°C, maximal activity at 40°C, profile overview) [Lincoln 2019]
pH stability in Paenibacillus amylolyticus: 6-8 (6 h, 40°C, loss of 10% activity at pH 6.0, loss of 20% at pH 7.0, and of 40% at pH 8.0) [Lincoln 2019]
Thermal stability in Paenibacillus amylolyticus: 30-60 °C (6 h, pH 7.0, completely stable at 30°C, loss of 10% activity at 40°C, loss of 20% at 50°C, and of 30% at 60°C) [Lincoln 2019]
Purification in Paenibacillus amylolyticus: native extracellular enzyme 2.73fold from submerged culture by starch adsorption chromatography and gel filtration [Lincoln 2019]
Application in Paenibacillus amylolyticus: biofuel production (the secreted glucoamylase from Paenibacillus amylolyticus strain NEO03 possesses properties suitable for saccharification processes such as biofuel production) [Lincoln 2019]
Natural substrates and products in Picrophilus oshimae: 4 glucose <=> glucooligosaccharide + 3 H2O (reversion or condensation reactions are observed when glucoamylase is incubated with 10% glucose) [Serour 2002]; amylopectin + H2O -> beta-D-glucose + ? (100% of activity with soluble starch from potato) [Serour 2002]; amylose + H2O -> beta-D-glucose + ? (60% of activity with soluble starch from potato) [Serour 2002]; dextrin + 6 H2O -> 7 beta-D-glucose (89% of activity with soluble starch from potato) [Serour 2002]; glycogen + 3 H2O -> 4 beta-D-glucose (90% of activity with soluble starch from potato) [Serour 2002]; isomaltose <=> isomaltooligosaccharide (reversion or condensation reactions are observed when glucoamylase is incubated with 10% isomaltose) [Serour 2002]; maltooligosaccharide + H2O -> beta-D-glucose (55% of activity with soluble starch from potato) [Serour 2002]; maltose + H2O -> beta-D-glucose + D-glucose (2% of activity with soluble starch from potato) [Serour 2002]; starch + H2O -> beta-D-glucose + ? (maize starch, 105% of activity with soluble starch from potato) [Serour 2002]; starch + H2O -> beta-D-glucose + ? (native starch from potato, 105% of activity with soluble starch from potato) [Serour 2002]; starch + H2O -> beta-D-glucose + ? (rice starch, 110% of activity with soluble starch from potato) [Serour 2002]; starch + H2O -> beta-D-glucose + ? (soluble starch from potato) [Serour 2002]
Metals and ions in Picrophilus oshimae: CaCl2 (5 mM, 10% increase in activity) [Serour 2002]; CuSO4 (5 mM, 10% increase in activity) [Serour 2002]; EDTA (5 mM, 10% increase in activity) [Serour 2002]; FeSO4 (5 mM, 10% increase in activity) [Serour 2002]; MgCl2 (5 mM, 10% increase in activity) [Serour 2002]; Na2MoO4 (5 mM, 10% increase in activity) [Serour 2002]; NaCl (5 mM, 10% increase in activity) [Serour 2002]; ZnCl2 (5 mM, 10% increase in activity) [Serour 2002]
Inhibitors (-) in Picrophilus oshimae: sodium dodecylsulfate (3 mM, complete inhibition) [Serour 2002]; Urea (5 M, complete inhibition) [Serour 2002]
Specific activity in Picrophilus oshimae: 28.5 µmol/min/mg [Serour 2002]
Subunits in Picrophilus oshimae: x * 140000 + x * 85000, SDS-PAGE [Serour 2002]
Molecular weight in Picrophilus oshimae: 85000 Da (x * 140000 + x * 85000, SDS-PAGE) [Serour 2002]; 140000 Da (x * 140000 + x * 85000, SDS-PAGE) [Serour 2002]
pH optimum in Picrophilus oshimae: 2 [Serour 2002]
pH range in Picrophilus oshimae: 1-5 (approx. 50% of maximal activity at pH 1.0, almost no activity at pH 5.0) [Serour 2002]
Temperature optimum in Picrophilus oshimae: 90 °C [Serour 2002]
Temperature range in Picrophilus oshimae: 50-100 °C (approx. 20% of maximal activity at 50°C and 100°C, respectively) [Serour 2002]
pI in Picrophilus oshimae: 4.9 (isoelectric focusing) [Serour 2002]
pH stability in Picrophilus oshimae: 1.4 (no loss of activity after 6 h at 70°C) [Serour 2002]; 7 (79% loss of activity after 6 h at 70°C) [Serour 2002]; 8 (complete loss of activity after 6 h at 70°C) [Serour 2002]
Thermal stability in Picrophilus oshimae: 70 °C (no loss of activity after 24 h, 90% loss of activity after 60 h) [Serour 2002]; 80 °C (25% loss of activity after 24 h) [Serour 2002]; 90 °C (no loss of activity after 12 h, 50% loss of activity after 24 h) [Serour 2002]
Purification in Picrophilus oshimae: starch affinity chromatography, partially purified [Serour 2002]

Enzyme: EC 3.2.1.3: glucan 1,4-alpha-glucosidase.
Protein in Lentinula edodes L-54: studied in [Kumar 2009]
Names used in Lentinula edodes L-54: glucoamylase [Kumar 2009]
Protein in Tricholoma matsutake: H1AAU7 [Onuma 2018]
Names used in Tricholoma matsutake: glucoamylase [Onuma 2018]; TmGLA [Onuma 2018]; TmGlu1 [Onuma 2018]
Protein in Aspergillus nidulans: studied in [Kumar 2009]
Names used in Aspergillus nidulans: glucoamylase [Kumar 2009]
Protein in Schwanniomyces castellii: studied in [Kumar 2009]
Names used in Schwanniomyces castellii: glucoamylase [Kumar 2009]
Protein in Thermoanaerobacter thermohydrosulfuricus: studied in [Kumar 2009]
Names used in Thermoanaerobacter thermohydrosulfuricus: glucoamylase [Kumar 2009]
Protein in Mucor circinelloides: studied in [Kumar 2009]
Names used in Mucor circinelloides: glucoamylase [Kumar 2009]
Protein in Caulobacter vibrioides: CC_2282 (Q9A613) [Sakaguchi 2014]
Protein in Gymnascella citrina: studied in [Niaz 2004a, Niaz 2004b, Perveen 2006]
Names used in Gymnascella citrina: glucoamylase [Niaz 2004a, Niaz 2004b, Perveen 2006]; exo-1,4-alpha-D-glucan glucanohydrolase [Niaz 2004b]
Protein in Corallococcus coralloides: A0A0H3WKG6 [Li 2017]
Names used in Corallococcus coralloides: GHF15 glucoamylase [Li 2017]; GlucaM [Li 2017]; glucoamylase [Li 2017]
Protein in Paenibacillus amylolyticus: studied in [Lincoln 2019]
Names used in Paenibacillus amylolyticus: glucoamylase [Lincoln 2019]
Protein in Picrophilus oshimae: studied in [Serour 2002]

References:
[Serour 2002] Serour, E.; Antranikian, G. Novel thermoactive glucoamylases from the thermoacidophilic Archaea Thermoplasma acidophilum, Picrophilus torridus and Picrophilus oshimae (2002), Antonie van Leeuwenhoek, 81, 73-83.
[Niaz 2004a] Niaz, M.; Ghafoor, M.Y.; Jabbar, A.; Rasul, E.; Wahid, A.; Ahmed, R.; Rashid, M.H. Isolation and purification of glucoamylases from Arachniotus citrinus under solid phase growth conditions (2004), Int. J. Biol. Biotechnol., 1, 15-23.
[Niaz 2004b] Niaz, M.; Ghafoor, M.Y.; Jabbar, A.; Wahid, A.; Rasul, E.; Ahmed, R.; Rashid, M.H. Properties of glucoamylase from a mesophilic fungus Arachniotus citrinus produced under solid-state growth condition (2004), Int. J. Biol. Biotechnol., 1, 223-231.
[Perveen 2006] Perveen, R.; Rashid, M.H.; Saleem, M.; Khalid, A.M.; Rajoka, M.I. Kinetic and thermodynamic properties of an immobilized glucoamylase from a mesophilic fungus, Arachniotus citrinus (2006), Protein Pept. Lett., 13, 665-671.
[Kumar 2009] Kumar, P.; Satyanarayana, T. Microbial glucoamylases: characteristics and applications (2009), Crit. Rev. Biotechnol., 29, 225-255.
[Sakaguchi 2014] Sakaguchi, M.; Matsushima, Y.; Nankumo, T.; Seino, J.; Miyakawa, S.; Honda, S.; Sugahara, Y.; Oyama, F.; Kawakita, M. Glucoamylase of Caulobacter crescentus CB15: Cloning and expression in Escherichia coli and functional identification (2014), AMB Express, 4, 5.
[Onuma 2018] Onuma, H.; Uchiyama, H.; Hara, K.; Fukuta, Y.; Shirasaka, N. Enzymatic characterization of an extracellular glucoamylase from Tricholoma matsutake and its cloning and secretory expression in Pichia pastoris (2018), Biosci. Biotechnol. Biochem., 82, 2180-2190 .
[Lincoln 2019] Lincoln, L.; More, V.S.; More, S.S. Purification and biochemical characterization of extracellular glucoamylase from Paenibacillus amylolyticus strain (2019), J. Basic Microbiol., 59, 375-384 .
[Li 2017] Li, Z.; Ji, K.; Dong, W.; Ye, X.; Wu, J.; Zhou, J.; Wang, F.; Chen, Q.; Fu, L.; Li, S.; Huang, Y.; Cui, Z. Cloning, heterologous expression, and enzymatic characterization of a novel glucoamylase GlucaM from Corallococcus sp. strain EGB (2017), Protein Expr. Purif., 129, 122-127 .